# Rdh14, retinol dehydrogenase 14 (all-trans and 9-cis) (Mus musculus)

Lipid-related gene in the LIPID MAPS Proteome Database (LMP005685). Gene ID 105014. UniProt Q9ERI6.

Synonyms: 3110030G19Rik; AW215439; PAN2
Alternate names: retinol dehydrogenase 14; alcohol dehydrogenase PAN2; alcohol dehydrogenase PAN2; expressed sequence AW215439
Map Location: 12 A1.1 12
EC Number: 1.1.1.-
Function: Exhibits an oxidoreductive catalytic activity towards retinoids. Most efficient as an NADPH-dependent retinal reductase. Displays high activity toward 9-cis and all-trans-retinol. No steroid dehydrogenase activity detected (By similarity). {ECO:0000250}.
Similarity: Belongs to the short-chain dehydrogenases/reductases (SDR) family. {ECO:0000305}.
GO function: oxidoreductase activity (IEA)
GO process: osteoblast differentiation (IEA)
GO component: endoplasmic reticulum (IEA); lysosomal membrane (IEA); mitochondrion (IDA); nucleus (IEA)
Domains: Glucose/ribitol dehydrogenase; NAD(P)-binding domain; Short-chain dehydrogenase/reductase SDR